# Septicemia
Organism: Homo sapiens
Source: DisGeNet, disease

Members (24):
ADM, ADORA2A, ADORA2B, ANGPT1, CASP3, CSF3, CXCR2, HMGB1, IFNA2, IFNG, IL10, LBP, LTA, MAPK1, MAPK3, MIF, MMP9, NOS2, NOS3, PROC, TGFB1, TGFBI, TLR4, TNF